myelin and lymphocyte protein
KEGG ortholog K28033
Symbol: MAL

Diseases:
Hypomyelinating leukodystrophy (H00679)

Functional classification:
KEGG Orthology (KO) > Brite Hierarchies > Protein families: genetic information processing > Membrane trafficking
Membrane trafficking > Endocytosis > Clathrin-mediated endocytosis > Others

Genes in model organisms:
Homo sapiens (human): MAL
Mus musculus (house mouse): Mal
Rattus norvegicus (rat): Mal
Danio rerio (zebrafish): malb, mala.2, mala.1

Cross-references:
GO: 0019911
TC: 1.A.64.2

References:
Alonso MA and Weissman SM. cDNA cloning and sequence of MAL, a hydrophobic protein associated with human T-cell differentiation. Proc Natl Acad Sci U S A 84:1997-2001 (1987) PMID:3494249
